One subsystem of Ankrah2021 - Genome scale metabolic model of Drosophila gut microbe Lactobacillus plantarum (BioModels MODEL2002040006), a genome-scale metabolic model of Lactiplantibacillus plantarum: 1 reaction and 1 gene.

1. 3 hydroxyisobutyrate dehydrogenase, EC 1.1.1.31
   3-Hydroxy-2-methylpropanoate + NAD+ -> 2-Methyl-3-oxopropanoate + H+ + NADH  (cytoplasm)
   Genes: LpDm1_2285

Subsystem: Valine, leucine and isoleucine degradation